Dexmedetomidine
Homo sapiens, Comparative Toxicogenomics Database, MeSH D020927

Dexmedetomidine results in increased activity of protein:
- CASP3, CASP7, CASP8, CASP9 (PMID 18724006)

Interactions in context:
- Dexmedetomidine binds to and results in increased activity of ADRA2A protein (PMID 15627480)
- Dexmedetomidine inhibits the reaction [Norepinephrine binds to and results in increased activity of ADRA2A protein] (PMID 10742289)
- Dexmedetomidine inhibits the reaction [Ropivacaine results in increased cleavage of CASP1 protein] (PMID 36858639)
- NFE2L2 protein promotes the reaction [Dexmedetomidine inhibits the reaction [Ropivacaine results in increased cleavage of CASP1 protein]] (PMID 36858639)
- zinc protoporphyrin inhibits the reaction [Dexmedetomidine inhibits the reaction [Ropivacaine results in increased cleavage of CASP1 protein]] (PMID 36858639)
- Dexmedetomidine promotes the reaction [Benzo(a)pyrene results in increased expression of CYP1A1 mRNA] (PMID 15627480)
- Dexmedetomidine inhibits the reaction [Ropivacaine results in increased cleavage of GSDMD protein] (PMID 36858639)
- NFE2L2 protein promotes the reaction [Dexmedetomidine inhibits the reaction [Ropivacaine results in increased cleavage of GSDMD protein]] (PMID 36858639)
- zinc protoporphyrin inhibits the reaction [Dexmedetomidine inhibits the reaction [Ropivacaine results in increased cleavage of GSDMD protein]] (PMID 36858639)
- Dexmedetomidine promotes the reaction [Ropivacaine results in increased expression of HMOX1 protein] (PMID 36858639)
- NFE2L2 protein promotes the reaction [Dexmedetomidine promotes the reaction [Ropivacaine results in increased expression of HMOX1 protein]] (PMID 36858639)
- zinc protoporphyrin inhibits the reaction [Dexmedetomidine promotes the reaction [Ropivacaine results in increased expression of HMOX1 protein]] (PMID 36858639)
- Dexmedetomidine inhibits the reaction [Ropivacaine results in increased expression of IL18 protein] (PMID 36858639)
- NFE2L2 protein promotes the reaction [Dexmedetomidine inhibits the reaction [Ropivacaine results in increased expression of IL18 protein]] (PMID 36858639)
- zinc protoporphyrin inhibits the reaction [Dexmedetomidine inhibits the reaction [Ropivacaine results in increased expression of IL18 protein]] (PMID 36858639)
- Dexmedetomidine inhibits the reaction [Ropivacaine results in increased expression of IL1B protein] (PMID 36858639)
- NFE2L2 protein promotes the reaction [Dexmedetomidine inhibits the reaction [Ropivacaine results in increased expression of IL1B protein]] (PMID 36858639)
- zinc protoporphyrin inhibits the reaction [Dexmedetomidine inhibits the reaction [Ropivacaine results in increased expression of IL1B protein]] (PMID 36858639)
- Dexmedetomidine inhibits the reaction [Ropivacaine results in increased expression of LDHA protein] (PMID 36858639)
- NFE2L2 protein promotes the reaction [Dexmedetomidine inhibits the reaction [Ropivacaine results in increased expression of LDHA protein]] (PMID 36858639)
- zinc protoporphyrin inhibits the reaction [Dexmedetomidine inhibits the reaction [Ropivacaine results in increased expression of LDHA protein]] (PMID 36858639)
- Dexmedetomidine promotes the reaction [Ropivacaine results in increased expression of and results in increased localization of NFE2L2 protein] (PMID 36858639)
- NFE2L2 protein promotes the reaction [Dexmedetomidine inhibits the reaction [Ropivacaine results in increased expression of NLRP3 protein]] (PMID 36858639)
- Dexmedetomidine inhibits the reaction [Ropivacaine results in increased expression of NLRP3 protein] (PMID 36858639)

Effects on cell and tissue processes:
- Dexmedetomidine results in increased apoptotic process, in Neutrophils (PMID 18724006)
- Dexmedetomidine inhibits the reaction [Isoflurane results in decreased cognition], in Brain (PMID 36027947)
- Dexmedetomidine results in decreased neutrophil activation, in Neutrophils (PMID 18724006)
- Dexmedetomidine results in decreased regulation of blood pressure, in Cardiovascular System (PMID 16202898, 16620136, 1675042)
- Dexmedetomidine results in decreased regulation of heart rate, in Heart (PMID 10735784, 15959548, 16202898)
- Dexmedetomidine results in decreased regulation of heart rate, in Cardiovascular System (PMID 19468643)
- Dexmedetomidine results in decreased regulation of mitochondrial membrane potential, in Neutrophils (PMID 18724006)
- ADRA2B affects the reaction [Dexmedetomidine results in increased vasoconstriction], in Fingers, Blood (PMID 15864138)
- AVP protein promotes the reaction [Dexmedetomidine results in increased vasoconstriction], in Gastroepiploic Artery (PMID 21738846)
- Dexmedetomidine promotes the reaction [AVP protein results in increased vasoconstriction], in Gastroepiploic Artery (PMID 21738846)
- Dexmedetomidine results in increased vasoconstriction, in Fingers, Blood (PMID 15864138)
- Dexmedetomidine results in increased vasoconstriction, in Gastroepiploic Artery (PMID 21738846)
